Glucose (cpd27165) in ModelSEED biochemistry

formula C6H12O6, charge 0, mass 180.0; SMILES OCC1OC(O)[C@H](O)[C@@H](O)[C@@H]1O; InChIKey WQZGKKKJIJFFOK-UWWPDOAWSA-N

MetaCyc Glucose

Formed in:
- Maltose <=> Glucose + Oligosaccharides (rxn17585, EC 2.4.1.24)
- H2O + Starch <=> Maltose + Glucose (rxn17890, EC 3.2.1.1)
- H2O + DEXTRAN <=> Glucose (rxn17985, EC 3.2.1.70)
- Glucose [inside] <=> Glucose [outside] (rxn47468)
Consumed in:
- dibenzoylmethane + Glucose => H2O + C-glucosyl-2-hydroxyflavanone (rxn22051)
- 2-cyclohexene-1-carboxylic acid, 1-hydroxy-6-oxo-, (2-hydroxyphenyl)methyl ester + Glucose => H2O + beta-D-glucopyranoside, 2-[[[(1-hydroxy-6-oxo-2-cyclohexen-1-yl)carbonyl]oxy]methyl]phenyl (rxn22709)
- Glucose => Sucrose (rxn41916, EC 2.4.1.9)